A KEGG ortholog group

Diseases:
Glutaric acidemia (H00178)

Functional classification:
KEGG Orthology (KO) > Not Included in Pathway or Brite > Unclassified: metabolism > Enzymes with EC numbers
Enzymes > 2. Transferases > 2.8  Transferring sulfur-containing groups > 2.8.3  CoA-transferases > 2.8.3.13  this ortholog

The ortholog described above: succinate---hydroxymethylglutarate CoA-transferase
KEGG ortholog K18703
Symbol: SUGCT
EC: 2.8.3.13

Genes in model organisms:
Homo sapiens (human): SUGCT
Mus musculus (house mouse): Sugct
Drosophila melanogaster (fruit fly): CG10877
Rattus norvegicus (rat): Sugct
Danio rerio (zebrafish): sugct

Cross-references:
GO: 0047369

References:
Marlaire S et al. C7orf10 encodes succinate-hydroxymethylglutarate CoA-transferase, the enzyme that converts glutarate to glutaryl-CoA. J Inherit Metab Dis 37:13-9 (2014) doi:10.1007/s10545-013-9632-0
